# coenzyme F420 hydrogenase subunit alpha
KEGG ortholog K00440
Symbol: frhA
EC: 1.12.98.1

## Reactions catalysed
Coenzyme F420 + Hydrogen <=> Reduced coenzyme F420 (R03025)

## Pathways
Methane metabolism (map00680)
Metabolic pathways (map01100)
Microbial metabolism in diverse environments (map01120)

## Functional classification
Enzymes > 1. Oxidoreductases > 1.12  Acting on hydrogen as donor > 1.12.98  With other, known, physiological acceptors > 1.12.98.1  coenzyme F420 hydrogenase

## Cross-references
COG: COG3259
GO: 0050454

## References
Alex LA et al. Cloning, sequence determination, and expression of the genes encoding the subunits of the nickel-containing 8-hydroxy-5-deazaflavin reducing hydrogenase from Methanobacterium thermoautotrophicum delta H. Biochemistry 29:7237-44 (1990) PMID:2207102
